A KEGG ortholog group

Functional classification
* KEGG Orthology (KO) > Brite Hierarchies > Protein families: genetic information processing > Membrane trafficking
* Membrane trafficking > Others > Specific organelles associated proteins > Melanosome

The ortholog described above: small G protein signaling modulator 2
KEGG ortholog K21851
Symbol: SGSM2, RUTBC1

Genes in model organisms
* Homo sapiens (human): SGSM2
* Mus musculus (house mouse): Sgsm2
* Rattus norvegicus (rat): Sgsm2
* Danio rerio (zebrafish): sgsm2

Cross-references
* GO: 0005096 0017137

References
* Marubashi S et al. RUTBC1 Functions as a GTPase-activating Protein for Rab32/38 and Regulates Melanogenic Enzyme Trafficking in Melanocytes. J Biol Chem 291:1427-40 (2016) doi:10.1074/jbc.M115.684043
